Subunit: PRIM1
Organism: Homo sapiens

Complexes listed under this subunit:
PRIM1 x2 [PDB; PDB:6r4t, PDB:6r4s, PDB:6r5e, PDB:6r5d, PDB:6r4u]
DNA primase complex: PRIM1 x2, PRIM2 x2 [PDB, SIGNOR, hu.MAP2; PDB:4bpx, PDB:4bpw, PDB:4bpu, PDB:4rr2]